Reaction: 3,4-dihydroxy-L-phenylalanine:oxygen 4,5-oxidoreductase (recyclizing)
KEGG reaction R04598

[Equation]
Stizolobate + NADH + H+ <=> 4-(L-Alanin-3-yl)-2-hydroxy-cis,cis-muconate 6-semialdehyde + NAD+

[Compounds]
- NAD+ (C00003, C21H28N7O14P2)
- NADH (C00004, C21H29N7O14P2)
- H+ (C00080, H)
- 4-(L-Alanin-3-yl)-2-hydroxy-cis,cis-muconate 6-semialdehyde (C04796, C9H11NO6)
- Stizolobate (C06047, C9H9NO6)

[Substrate-product pairs]
- NAD+ / NADH (RC00001)
- 4-(L-Alanin-3-yl)-2-hydroxy-cis,cis-muconate 6-semialdehyde / Stizolobate (RC00259)

[Pathways]
- Tyrosine metabolism (map00350)

[Enzymes]
- stizolobate synthase (EC 1.13.11.29)

[Comment]
- possibly two-step reaction
- following after R02075
